PELI1: innate immunity interactions
Curated in InnateDB. Organism: Homo sapiens.

- Complex of 4 interactors (sumoylation reaction; PELI1 as enzyme target, SAE1 as enzyme, UBA2 as enzyme, Sumo1 as enzyme). enzymatic study, PMID 21120624
- Complex of 5 interactors (ubiquitination reaction; PELI1 as enzyme, RIPK1 as enzyme target, UBA1 as enzyme, UBE2N as enzyme, TMEM189-UBE2V1 as enzyme). enzymatic study, PMID 19734906
- IRAK1 interacts with PELI1 (physical association). anti bait coimmunoprecipitation, PMID 16884718; affinity chromatography technology, PMID 17675297; affinity chromatography technology, PMID 15917247; affinity chromatography technology, PMID 16951688; affinity chromatography technology, PMID 12496252; affinity chromatography technology, PMID 16884718; anti bait coimmunoprecipitation, epithelial cell, embryonic kidney cell line, PMID 26082489
- MYD88 physically interacts with PELI1 (physical interaction). anti tag coimmunoprecipitation, kidney cell line, PMID 16951688
- PELI1 interacts with RIPK1 (physical association). anti tag coimmunoprecipitation, kidney cell line, PMID 19734906; anti bait coimmunoprecipitation, kidney cell line, PMID 19734906; affinity chromatography technology, PMID 19734906
- PELI1 interacts with TBK1 (physical association). anti bait coimmunoprecipitation, epithelial cell, embryonic kidney cell line, PMID 26082489
- PELI1 interacts with Ube2i (physical association). two hybrid, PMID 21120624
- PELI1 physically interacts with IRAK1 (physical interaction). anti tag coimmunoprecipitation, kidney cell line, PMID 16951688; pull down, PMID 19081057; enzymatic study, PMID 17997719; enzymatic study, PMID 19264966; protein kinase assay, PMID 19264966; enzymatic study, PMID 21204785
- PELI1 physically interacts with MAP3K7 (physical interaction). anti tag coimmunoprecipitation, kidney cell line, PMID 12804775
- Phosphorylation of PELI1 by IRAK4 (phosphorylation reaction; PELI1 as enzyme target, IRAK4 as enzyme). protein kinase assay, PMID 17997719
- Phosphorylation of PELI1 by SRPK1 (phosphorylation reaction; SRPK1 as enzyme, PELI1 as enzyme target). protein kinase assay, PMID 23602568
- Phosphorylation of PELI1 by IRAK1 (phosphorylation reaction; PELI1 as enzyme target, IRAK1 as enzyme). protein kinase assay, PMID 17997719
- SMAD6 interacts with PELI1 (physical association). anti tag coimmunoprecipitation, epithelial cell, embryonic kidney cell line, PMID 16951688; two hybrid, PMID 16951688; affinity chromatography technology, PMID 16951688
- TRAF6 physically interacts with PELI1 (physical interaction). anti tag coimmunoprecipitation, kidney cell line, PMID 12804775; anti tag coimmunoprecipitation, PMID 16951688; anti tag coimmunoprecipitation, kidney cell line, PMID 12496252